Pathway figure: Mevalonate biosynthetic pathway
Paper: The Role of 3-Hydroxy-3-Methylglutaryl Coenzyme a Reductase Inhibitors (Statins) in Modern Rheumatology. Przemyslaw Kotyla. Ther Adv Musculoskelet Dis. 2010 Oct;2(5):257-269. PMC3383511, F1
Possible Homo sapiens genes, matched automatically to the figure's text: HRAS, KRAS, RHO, NRAS

Caption: Mevalonate biosynthetic pathway. HMG-CoA, 3-hydroxy-3-methyl-glutaryl coenzyme A; PP, pyrophosphate.
